Mpg (MGI:MGI:97073)
Organism: Mus musculus
Type: Gene Ontology causal activity model

Annotated activities:
- Mpg has alkylbase DNA N-glycosylase activity [mutant phenotype: PMID 9371767]
- Mpg acts causally upstream of or within base-excision repair [mutant phenotype: PMID 15177041]